Organism: Bradyrhizobium sp. (strain ORS 278)

Sub-pathway: dUMP from dCTP (dUTP route)
Step 2 of 2: Deoxyuridine 5'-triphosphate nucleotidohydrolase, gene dut (BRADO0078), UniProt A4YJH3, EC 3.6.1.23
  dUTP + H2O = dUMP + diphosphate + H(+) [RHEA:10248]
  Cofactors: Mg(2+)
  Function: This enzyme is involved in nucleotide metabolism: it produces dUMP, the immediate precursor of thymidine nucleotides and it decreases the intracellular concentration of dUTP so that uracil cannot be incorporated into DNA.
  Evidence for the pathway: by sequence model

Pathway: dUMP biosynthesis (pyrimidine metabolism) in Bradyrhizobium sp. (strain ORS 278).
